Organism: Acetivibrio thermocellus (strain ATCC 27405 / DSM 1237 / JCM 9322 / NBRC 103400 / NCIMB 10682 / NRRL B-4536 / VPI 7372) (Clostridium thermocellum)

Sub-pathway: D-glyceraldehyde 3-phosphate and acetaldehyde from 2-deoxy-alpha-D-ribose 1-phosphate
Step 1 of 2: Phosphopentomutase, gene deoB (Cthe_0677), UniProt A3DD83, EC 5.4.2.7
  2-deoxy-alpha-D-ribose 1-phosphate = 2-deoxy-D-ribose 5-phosphate [RHEA:27658]
  alpha-D-ribose 1-phosphate = D-ribose 5-phosphate [RHEA:18793]
  Cofactors: Mn(2+)
  Location: Cytoplasm
  Function: Isomerase that catalyzes the conversion of deoxy-ribose 1-phosphate (dRib-1-P) and ribose 1-phosphate (Rib-1-P) to deoxy-ribose 5-phosphate (dRib-5-P) and ribose 5-phosphate (Rib-5-P), respectively.
  Evidence for the pathway: by sequence model

Pathway: 2-deoxy-D-ribose 1-phosphate degradation (carbohydrate degradation) in Acetivibrio thermocellus (strain ATCC 27405 / DSM 1237 / JCM 9322 / NBRC 103400 / NCIMB 10682 / NRRL B-4536 / VPI 7372) (Clostridium thermocellum).
